# (E)-2-Methylpropanal oxime <=> (Z)-2-Methylpropanal oxime
KEGG reaction R10034

## Equation
(E)-2-Methylpropanal oxime <=> (Z)-2-Methylpropanal oxime

## Compounds
(E)-2-Methylpropanal oxime (C03219, C4H9NO)
(Z)-2-Methylpropanal oxime (C20315, C4H9NO)

## Substrate-product pairs
(E)-2-Methylpropanal oxime / (Z)-2-Methylpropanal oxime (RC03010)

## Pathways
Cyanoamino acid metabolism (map00460)
Metabolic pathways (map01100)
Biosynthesis of secondary metabolites (map01110)

## Enzymes
(E)-2-methylbutanal oxime monooxygenase (EC 1.14.14.41)

## Orthologs
(E)-2-methylbutanal oxime monooxygenase (CYP71E7, K16265)

## Comment
spontaneous
the first step of three-step reaction (see R11598, R10034+R11641+R11642)

## Cross-references
RHEA: 51959
